UgpR regulon
Thermotoga petrophila RKU-1, RegPrecise 3

Biological process: Possibly alpha-mannosides utilization
Regulator family: LacI
Regulator locus tag: Tpet_0941
Regulog: UgpR - Thermotogales
Regulator type: Transcription factor
Regulation mode: repressor
Size: 8 genes in 1 operons
Method: comparative genomics reconstruction; positions are relative to the first gene's start codon

Regulated operons:
- ugpR-ugpE-Tpet_0943-Tpet_0944-ugpF-ugpG-TM1852-mnnA. Site: ATATGTAAGCGCTTACAGGA at -30 (score 6.5). Genes: ugpR (Tpet_0941): Predicted regulator of alpha-mannoside utilization, LacI family; ugpE (Tpet_0942): Predicted alpha-mannoside ABC transporter, substrate binding protein; Tpet_0943: conserved hypothetical protein; Tpet_0944: glycosyl transferase group 1; ugpF (Tpet_0945): Predicted alpha-mannoside ABC transporter, permease protein 1; ugpG (Tpet_0946): Predicted alpha-mannoside ABC transporter, permease protein 2; TM1852 (Tpet_0947): Predicted glycosylase, COG2152; mnnA (Tpet_0948): Alpha-mannosidase (EC 3.2.1.24).
